PPAPDC3, phosphatidic acid phosphatase type 2 domain containing 3 (Homo sapiens)
============================================================

Lipid-related gene in the LIPID MAPS Proteome Database (LMP003162). Gene ID 84814. UniProt Q8NBV4.

Synonyms: C9orf67; NET39
Alternate names: probable lipid phosphate phosphatase PPAPDC3; phosphatidic acid phosphatase type 2 domain-containing protein 3
Map Location: 9q34.13
EC Number: 3.1.3.-
Function: Plays a role as negative regulator of myoblast differentiation, in part through effects on MTOR signaling. Has no detectable enzymatic activity (By similarity).
Similarity: Belongs to the PA-phosphatase related phosphoesterase family.
Subcellular Location: Nucleus envelope. Endoplasmic reticulum membrane. Membrane; Multi-pass membrane protein. Note=Both the N- and C-terminal are exposed to the cytoplasm/nucleoplasm.
Subunit: Homo and heterooligomer. Interacts with MTOR; controls MTOR-dependent IGF2 expression during myoblast differentiation (By similarity).
GO function: hydrolase activity (IEA)
GO process: negative regulation of myotube differentiation (IEA)
GO component: endoplasmic reticulum (IEA); integral component of membrane (IEA); nuclear envelope (IEA)
Domains: Phosphatidic acid phosphatase type 2/haloperoxidase